A KEGG ortholog group

Functional classification
- KEGG Orthology (KO) > Not Included in Pathway or Brite > Unclassified: genetic information processing > Transcription

This ortholog is CREB3 regulatory factor.
KEGG ortholog K21554
Symbol: CREBRF, LRF

Genes in model organisms
- Homo sapiens (human): CREBRF
- Mus musculus (house mouse): Crebrf
- Drosophila melanogaster (fruit fly): REPTOR
- Rattus norvegicus (rat): Crebrf
- Danio rerio (zebrafish): crebrf

References
- Audas TE et al. A novel protein, Luman/CREB3 recruitment factor, inhibits Luman activation of the unfolded protein response. Mol Cell Biol 28:3952-66 (2008) PMID:18391022
